BLCAP: innate immunity interactions
Curated in InnateDB. Organism: Homo sapiens.

- BLCAP interacts with ELAVL1 (physical association; BLCAP rna). anti bait coimmunoprecipitation, epithelial cell, cervical cancer cell line, PMID 19322201